15-hydroperoxy-5,8,11,13-eicosatetraenoic acid
Homo sapiens, Comparative Toxicogenomics Database, MeSH C025086

Effects on cell and tissue processes:
- 15-hydroperoxy-5,8,11,13-eicosatetraenoic acid affects natural killer cell mediated cytotoxicity, in Lymphocytes (PMID 3081633)
